Malonyl-CoA biosynthesis in Burkholderia pseudomallei (strain 668)

Class: Lipid metabolism

Sub-pathway: malonyl-CoA from acetyl-CoA
Step 1 of 1: Acetyl-coenzyme A carboxylase carboxyl transferase subunit alpha, gene accA (BURPS668_2543), UniProt A3NB48, EC 2.1.3.15
  N(6)-carboxybiotinyl-L-lysyl-[protein] + acetyl-CoA = N(6)-biotinyl-L-lysyl-[protein] + malonyl-CoA [RHEA:54728]
  Location: Cytoplasm
  Evidence for the pathway: by sequence model
